# Galactose (NF)
KEGG drug D04291
Also called: alpha-D-Galactose

## Properties
  Formula: C6H12O6
  Exact mass: 180.0634
  Mol weight: 180.16

## Efficacy
  Diagnostic aid (ultrasound contrast medium)

## Classification
  Anatomical Therapeutic Chemical (ATC) classification > V VARIOUS > V04 DIAGNOSTIC AGENTS > V04C OTHER DIAGNOSTIC AGENTS > V04CE Tests for liver functional capacity > V04CE01 Galactose
  Risk category of Japanese OTC drugs > Third-class OTC drugs > Inorganic and organic chemicals > Galactose

## Comment
  Component of Levovist (TN)
  Same as: C00984
  ATC code: V04CE01

## Cross-references
  CAS: 3646-73-9
  PubChem: 47206223
  PDB-CCD: GLA[PDBj]
  LigandBox: D04291
  NIKKAJI: J292.885J
